Ortholog: small nucleolar RNA SNORA66
KEGG ortholog K26358
Symbol: SNORA66, U66

[Functional classification]
* KEGG Orthology (KO) > Brite Hierarchies > Protein families: genetic information processing > Ribosome biogenesis
* KEGG Orthology (KO) > Brite Hierarchies > RNA family > Non-coding RNAs
* Ribosome biogenesis > Related small nucleolar RNAs > Box H/ACA snoRNAs > SnoRNAs act as guides for pseudouridynation
* Non-coding RNAs > Small nucleolar RNA

[Genes in model organisms]
* Homo sapiens (human): SNORA66
* Mus musculus (house mouse): Gm22480, Gm22270, Gm26387
* Rattus norvegicus (rat): Snora66, 134478782

[References]
* Ganot P et al. Site-specific pseudouridine formation in preribosomal RNA is guided by small nucleolar RNAs. Cell 89:799-809 (1997) PMID:9182768
